Type: protein family
Organism: Homo sapiens

Curated causal relations that act on it:
1. NUMA1 (Nuclear mitotic apparatus protein 1) up-regulates [this protein family] by binding.
  Evidence (PMID 11956313; Homo sapiens): Direct binding of numa to tubulin is mediated by a novel sequence motif in the tail domain that bundles and stabilizes microtubules.
2. TTL (Tubulin--tyrosine ligase) down-regulates [this protein family] by tyrosination.
  Evidence (PMID 22020298; Homo sapiens): Tubulin tyrosine ligase (ttl) adds a c-terminal tyr to __tubulin as part of a tyrosination/detyrosination cycle present in most eukaryotic cells. / ttl inhibits spontaneous tubulin polymerization

Regulated entity: TUBAC Family
Identifier: SIGNOR-PF110
Members: TUBA3C, TUBA3D